Tricarboxylic acid cycle in Janthinobacterium sp. (strain Marseille) (Minibacterium massiliensis)

Class: Carbohydrate metabolism

Sub-pathway: succinate from succinyl-CoA (ligase route)
Step 1 of 1: Succinate--CoA ligase [ADP-forming] subunit beta, gene sucC (mma_0390), UniProt A6SUY3, EC 6.2.1.5
  succinyl-CoA + ADP + phosphate => succinate + ATP + CoA [RHEA:17661]
  succinyl-CoA + GDP + phosphate => GTP + succinate + CoA [RHEA:22120]
  Cofactors: Mg(2+)
  Function: Succinyl-CoA synthetase functions in the citric acid cycle (TCA), coupling the hydrolysis of succinyl-CoA to the synthesis of either ATP or GTP and thus represents the only step of substrate-level phosphorylation in the TCA. The beta subunit provides nucleotide specificity of the enzyme and binds the substrate succinate, while the binding sites for coenzyme A and phosphate are found in the alpha subunit.
  Evidence for the pathway: by sequence model
